Pentose phosphate pathway in Citrobacter amalonaticus

Class: Carbohydrate degradation

Sub-pathway: D-ribulose 5-phosphate from D-glucose 6-phosphate (oxidative stage)
Step 3 of 3: 6-phosphogluconate dehydrogenase, decarboxylating, gene gnd, UniProt P41581, EC 1.1.1.44
  6-phospho-D-gluconate + NADP(+) = D-ribulose 5-phosphate + CO2 + NADPH [RHEA:10116]
  Evidence for the pathway: by similarity
